Ligand: X14
Type: synthetic organic

Targets:
1. programmed cell death 1 ligand 1 (inhibitor, binding; pIC50 7.8; human; PMID 38348878)
2. programmed cell death 1 ligand 1 (inhibitor, binding; pKd 7.8; human; PMID 38348878)
3. programmed cell death 1 ligand 1 (inhibitor, binding; pKd 6.4; mouse; PMID 38348878)